RHEA:75275: (9S)-hydroperoxy-(10E,12Z)-octadecadienoate = (10R,11R)-epoxy-(9S)-hydroxy-(12Z)-octadecenoate

Left side:
- (9S)-hydroperoxy-(10E,12Z)-octadecadienoate [9(S)-HPODE(1−)]: CHEBI:60955; formula C18H31O4, charge -1; SMILES CCCCC/C=C\C=C\[C@H](CCCCCCCC(=O)[O-])OO
Right side:
- (10R,11R)-epoxy-(9S)-hydroxy-(12Z)-octadecenoate [(10R,11R)-epoxy-(9S)-hydroxy-(12Z)-octadecenoate(1−)]: CHEBI:194243; formula C18H31O4, charge -1; SMILES CCCCC/C=C\[C@H]1O[C@@H]1[C@@H](O)CCCCCCCC(=O)[O-]
Reaction SMILES (left to right): CCCCC/C=C\C=C\[C@H](CCCCCCCC(=O)[O-])OO>>CCCCC/C=C\[C@H]1O[C@@H]1[C@@H](O)CCCCCCCC(=O)[O-]
Status: approved, chemically balanced.

Literature: PMID:23233731
